Organism: Homo sapiens

Receptors in cell-cell communication lists:
- SLC11A2 (Natural resistance-associated macrophage protein 2): listed by MEBOCOST; metabolite transporter; PMID 23506870
- SLC40A1 (Ferroportin): listed by MEBOCOST; metabolite transporter; PMID 25209728, 30852438, 27667161, 24644245, 21875943, 20675164, 23506870, 21199650, 33787609, 17181986, 14757427, 15338274, 27773819, 23922661, 29212168, 24121729, 28219768, 28978826, 21175851
- TFR1: listed by MEBOCOST; metabolite receptor; PMID 24847265
- TFR2 (Transferrin receptor protein 2): listed by MEBOCOST; metabolite receptor; PMID 27013087, 24847265, 20826723, 18565178, 19729324, 11535534, 24055409, 27169626, 11005792, 20593115, 32621410, 17098454, 11673399, 31707638, 27477597, 11358390, 16932966, 27667161, 32054685, 24644245, 20880062, 26608187, 34199599, 20542038, 25635054, 17241880, 17417667, 17181986, 18094142, 24055163, 26029709, 20133002, 19759876, 21150441, 16158226, 17207112, 15521925, 24284962, 15124225, 15317665, 15893030, 21422745, 22460705, 30186425, 16935854, 11027676, 17042772, 12547237, 24556216, 21864651, 34156073, 33323945, 29434729, 17428703, 23582421, 28978826, 30360575, 30034931, 15701302, 12406888
- TFRC (Transferrin receptor protein 1): listed by MEBOCOST; metabolite receptor; PMID 21326867, 27773819, 22237814, 31401526, 23115478, 24890018, 33393230, 18603562, 25550467, 33693820, 23416069, 30076742, 32672503, 34389031, 34386079

Ligand: Iron